Kunzeaol
KEGG compound C20576
Also called: 6beta-Hydroxygermacra-1(10),4-diene; (1R,2E,6E,10R)-3,7-Dimethyl-10-isopropylcyclodeca-2,6-dienol

[Properties]
- Formula: C15H26O
- Exact mass: 222.1984
- Mol weight: 222.37

[Reactions]
- trans,trans-Farnesyl diphosphate + H2O <=> Kunzeaol + Diphosphate (R10493, EC 4.2.3.143)

[Cross-references]
- PubChem: 172232313
